Reaction: 5-methyltetrahydrofolate:corrinoid/iron-sulfur protein methyltransferase
KEGG reaction R02289
Also called: [methyl-Co(III) glycine betaine-specific corrinoid protein]:tetrahydrofolate N-methyltransferase

## Equation
5-Methyltetrahydrofolate + Co(I) corrinoid protein + H+ <=> Methyl-Co(III) corrinoid protein + Tetrahydrofolate

## Compounds
  H+ (C00080, H)
  Tetrahydrofolate (C00101, C19H23N7O6)
  5-Methyltetrahydrofolate (C00440, C20H25N7O6)
  Methyl-Co(III) corrinoid protein (C06020, C20H3CoN4R21)
  Co(I) corrinoid protein (C06021, C19CoN4R21)

## Substrate-product pairs
  Tetrahydrofolate / 5-Methyltetrahydrofolate (RC00113)
  Methyl-Co(III) corrinoid protein / Co(I) corrinoid protein (RC01144)
  5-Methyltetrahydrofolate / Methyl-Co(III) corrinoid protein (RC02871)

## Pathways
  One carbon pool by folate (map00670)
  Other carbon fixation pathways (map00720)
  Metabolic pathways (map01100)

## Modules
  Reductive acetyl-CoA pathway (Wood-Ljungdahl pathway) (M00377)

## Enzymes
  5-methyltetrahydrofolate---corrinoid/iron-sulfur protein Co-methyltransferase (EC 2.1.1.258)
  [methyl-Co(III) glycine betaine-specific corrinoid protein]---tetrahydrofolate methyltransferase (EC 2.1.1.378)
  [methyl-Co(III) methoxylated-aromatic-compound-specific corrinoid protein]---tetrahydrofolate methyltransferase (EC 2.1.1.385)
  [methyl-Co(III) quaternary-amine-specific corrinoid protein]---tetrahydrofolate methyltransferase (EC 2.1.1.389)

## Orthologs
  5-methyltetrahydrofolate corrinoid/iron sulfur protein methyltransferase (acsE, K15023)
  [methyl-Co(III) glycine betaine-specific corrinoid protein]---tetrahydrofolate methyltransferase (mtgA, K25221)
  [methyl-Co(III) methoxylated-aromatic-compound-specific corrinoid protein]---tetrahydrofolate methyltransferase (mtvA, K25915)
  [methyl-Co(III) quaternary-amine-specific corrinoid protein]---tetrahydrofolate methyltransferase (mtqA, K26930)

## Cross-references
  RHEA: 45203 66003 75874 75878
